hsa-miR-4330
Mus musculus, miRTarBase

Content: experimentally tested microRNA to target interactions; genes are those of the organism named

Weak evidence from HITS-CLIP聽, PMID 24038734 (1):
Txlna
